Resveratrol (part 27 of 38)
Homo sapiens, Comparative Toxicogenomics Database, MeSH D000077185

- [Plant Extracts co-treated with Resveratrol] results in decreased expression of SLC16A12 mRNA (PMID 23557933)
- [Plant Extracts co-treated with Resveratrol] results in decreased expression of SLC16A8 mRNA (PMID 23557933)
- [Plant Extracts co-treated with Resveratrol] results in decreased expression of SLC17A1 mRNA (PMID 23557933)
- [Plant Extracts co-treated with Resveratrol] results in decreased expression of SLC17A2 mRNA (PMID 23557933)
- [Coumestrol co-treated with Resveratrol] results in decreased expression of SLC17A5 mRNA (PMID 19167446)
- [Plant Extracts co-treated with Resveratrol] results in decreased expression of SLC17A7 mRNA (PMID 23557933)
- [Plant Extracts co-treated with Resveratrol] results in decreased expression of SLC17A8 mRNA (PMID 23557933)
- [Plant Extracts co-treated with Resveratrol] results in decreased expression of SLC18A1 mRNA (PMID 23557933)
- [Plant Extracts co-treated with Resveratrol] results in decreased expression of SLC19A1 mRNA (PMID 23557933)
- [Coumestrol co-treated with Resveratrol] results in increased expression of SLC1A4 mRNA (PMID 19167446)
- [Lipopolysaccharides co-treated with Resveratrol] results in decreased expression of SLC20A1 mRNA (PMID 26667767)
- [Plant Extracts co-treated with Resveratrol] results in decreased expression of SLC22A10 mRNA (PMID 23557933)
- [Plant Extracts co-treated with Resveratrol] results in decreased expression of SLC22A2 mRNA (PMID 23557933)
- [Plant Extracts co-treated with Resveratrol] results in decreased expression of SLC22A6 mRNA (PMID 23557933)
- Resveratrol inhibits the reaction [SLC22A6 protein results in increased uptake of Methotrexate] (PMID 27377006)
- Resveratrol inhibits the reaction [SLC22A6 protein results in increased uptake of p-Aminohippuric Acid] (PMID 27377006)
- Resveratrol inhibits the reaction [SLC22A8 protein results in increased uptake of Methotrexate] (PMID 27377006)
- Resveratrol inhibits the reaction [SLC22A8 protein results in increased uptake of Penicillin G] (PMID 27377006)
- [Plant Extracts co-treated with Resveratrol] results in increased expression of SLC24A1 mRNA (PMID 23557933)
- [Plant Extracts co-treated with Resveratrol] results in increased expression of SLC24A4 mRNA (PMID 23557933)
- [Plant Extracts co-treated with Resveratrol] results in increased expression of SLC25A11 mRNA (PMID 23557933)
- [Plant Extracts co-treated with Resveratrol] results in increased expression of SLC25A13 mRNA (PMID 23557933)
- [Plant Extracts co-treated with Resveratrol] results in decreased expression of SLC25A22 mRNA (PMID 23557933)
- [Plant Extracts co-treated with Resveratrol] results in decreased expression of SLC25A23 mRNA (PMID 23557933)
- [Plant Extracts co-treated with Resveratrol] results in increased expression of SLC25A28 mRNA (PMID 23557933)
- [Plant Extracts co-treated with Resveratrol] results in increased expression of SLC25A32 mRNA (PMID 23557933)
- [Plant Extracts co-treated with Resveratrol] results in decreased expression of SLC25A41 mRNA (PMID 23557933)
- [Plant Extracts co-treated with Resveratrol] results in decreased expression of SLC25A47 mRNA (PMID 23557933)
- [Plant Extracts co-treated with Resveratrol] results in increased expression of SLC25A51 mRNA (PMID 23557933)
- [Plant Extracts co-treated with Resveratrol] results in decreased expression of SLC26A1 mRNA (PMID 23557933)
- [Coumestrol co-treated with Resveratrol] results in decreased expression of SLC26A11 mRNA (PMID 19167446)
- [Coumestrol co-treated with Resveratrol] results in increased expression of SLC26A2 mRNA (PMID 19167446)
- [Coumestrol co-treated with Resveratrol] results in increased expression of SLC27A2 mRNA (PMID 19167446)
- [Plant Extracts co-treated with Resveratrol] results in decreased expression of SLC28A1 mRNA (PMID 23557933)
- [Plant Extracts co-treated with Resveratrol] results in decreased expression of SLC28A2 mRNA (PMID 23557933)
- [Resveratrol binds to SLC2A1 protein] which results in decreased transport of Hexoses (PMID 23615963)
- Resveratrol inhibits the reaction [SLC2A1 protein results in increased uptake of Glucose] (PMID 23615963)
- [Plant Extracts co-treated with Resveratrol] results in decreased expression of SLC2A10 mRNA (PMID 23557933)
- [Plant Extracts co-treated with Resveratrol] results in increased expression of SLC2A13 mRNA (PMID 23557933)
- Resveratrol inhibits the reaction [Pyruvaldehyde affects the localization of SLC2A2 protein] (PMID 22917016)
- [Plant Extracts co-treated with Resveratrol] results in decreased expression of SLC2A7 mRNA (PMID 23557933)
- [Plant Extracts co-treated with Resveratrol] results in increased expression of SLC2A9 mRNA (PMID 23557933)
- [Plant Extracts co-treated with Resveratrol] results in decreased expression of SLC30A10 mRNA (PMID 23557933)
- [Plant Extracts co-treated with Resveratrol] results in increased expression of SLC30A7 mRNA (PMID 23557933)
- [Plant Extracts co-treated with Resveratrol] results in increased expression of SLC30A9 mRNA (PMID 23557933)
- [Plant Extracts co-treated with Resveratrol] results in increased expression of SLC33A1 mRNA (PMID 23557933)
- [Plant Extracts co-treated with Resveratrol] results in decreased expression of SLC34A1 mRNA (PMID 23557933)
- [Plant Extracts co-treated with Resveratrol] results in decreased expression of SLC34A3 mRNA (PMID 23557933)
- [Plant Extracts co-treated with Resveratrol] results in increased expression of SLC35B3 mRNA (PMID 23557933)
- [Plant Extracts co-treated with Resveratrol] results in increased expression of SLC35D1 mRNA (PMID 23557933)
- [Plant Extracts co-treated with Resveratrol] results in increased expression of SLC35E3 mRNA (PMID 23557933)
- [Plant Extracts co-treated with Resveratrol] results in decreased expression of SLC35F3 mRNA (PMID 23557933)
- [Plant Extracts co-treated with Resveratrol] results in decreased expression of SLC35F4 mRNA (PMID 23557933)
- [Plant Extracts co-treated with Resveratrol] results in increased expression of SLC35F5 mRNA (PMID 23557933)
- [Plant Extracts co-treated with Resveratrol] results in decreased expression of SLC35G2 mRNA (PMID 23557933)
- [Plant Extracts co-treated with Resveratrol] results in decreased expression of SLC35G3 mRNA (PMID 23557933)
- [Plant Extracts co-treated with Resveratrol] results in decreased expression of SLC35G5 mRNA (PMID 23557933)
- [Plant Extracts co-treated with Resveratrol] results in decreased expression of SLC35G6 mRNA (PMID 23557933)
- [Plant Extracts co-treated with Resveratrol] results in increased expression of SLC37A3 mRNA (PMID 23557933)
- [Plant Extracts co-treated with Resveratrol] results in decreased expression of SLC38A4 mRNA (PMID 23557933)
- [Plant Extracts co-treated with Resveratrol] results in increased expression of SLC38A6 mRNA (PMID 23557933)
- [Plant Extracts co-treated with Resveratrol] results in decreased expression of SLC38A8 mRNA (PMID 23557933)
- [Plant Extracts co-treated with Resveratrol] results in increased expression of SLC39A11 mRNA (PMID 23557933)
- [Coumestrol co-treated with Resveratrol] results in increased expression of SLC39A8 mRNA (PMID 19167446)
- [Plant Extracts co-treated with Resveratrol] results in increased expression of SLC39A9 mRNA (PMID 23557933)
- [Plant Extracts co-treated with Resveratrol] results in increased expression of SLC3A2 mRNA (PMID 23557933)
- [Plant Extracts co-treated with Resveratrol] results in decreased expression of SLC44A4 mRNA (PMID 23557933)
- [Plant Extracts co-treated with Resveratrol] results in decreased expression of SLC45A2 mRNA (PMID 23557933)
- [Plant Extracts co-treated with Resveratrol] results in decreased expression of SLC45A3 mRNA (PMID 23557933)
- [Plant Extracts co-treated with Resveratrol] results in increased expression of SLC46A3 mRNA (PMID 23557933)
- [Plant Extracts co-treated with Resveratrol] results in decreased expression of SLC49A3 mRNA (PMID 23557933)
- [Plant Extracts co-treated with Resveratrol] results in decreased expression of SLC4A11 mRNA (PMID 23557933)
- [Plant Extracts co-treated with Resveratrol] results in decreased expression of SLC4A3 mRNA (PMID 23557933)
- [Plant Extracts co-treated with Resveratrol] results in decreased expression of SLC51A mRNA (PMID 23557933)
- [Plant Extracts co-treated with Resveratrol] results in decreased expression of SLC51B mRNA (PMID 23557933)
- [Plant Extracts co-treated with Resveratrol] results in decreased expression of SLC52A1 mRNA (PMID 23557933)
- [Plant Extracts co-treated with Resveratrol] results in decreased expression of SLC52A2 mRNA (PMID 23557933)
- [Plant Extracts co-treated with Resveratrol] results in decreased expression of SLC52A3 mRNA (PMID 23557933)
- SLC5A1 protein affects the uptake of Resveratrol (PMID 23927891)
- [Plant Extracts co-treated with Resveratrol] results in decreased expression of SLC5A10 mRNA (PMID 23557933)
- [Plant Extracts co-treated with Resveratrol] results in decreased expression of SLC5A12 mRNA (PMID 23557933)
- [Plant Extracts co-treated with Resveratrol] results in decreased expression of SLC5A2 mRNA (PMID 23557933)
- [Plant Extracts co-treated with Resveratrol] results in decreased expression of SLC5A9 mRNA (PMID 23557933)
- [Lipopolysaccharides co-treated with Resveratrol] results in increased expression of SLC60A1 mRNA (PMID 26667767)
- [Plant Extracts co-treated with Resveratrol] results in increased expression of SLC60A2 mRNA (PMID 23557933)
- [Plant Extracts co-treated with Resveratrol] results in increased expression of SLC66A3 mRNA (PMID 23557933)
- [Plant Extracts co-treated with Resveratrol] results in decreased expression of SLC6A11 mRNA (PMID 23557933)
- [Plant Extracts co-treated with Resveratrol] results in decreased expression of SLC6A13 mRNA (PMID 23557933)
- [Coumestrol co-treated with Resveratrol] results in increased expression of SLC6A14 mRNA (PMID 19167446)
- [Plant Extracts co-treated with Resveratrol] results in decreased expression of SLC6A18 mRNA (PMID 23557933)
- [Plant Extracts co-treated with Resveratrol] results in decreased expression of SLC6A2 mRNA (PMID 23557933)
- [Plant Extracts co-treated with Resveratrol] results in decreased expression of SLC6A20 mRNA (PMID 23557933)
- [Plant Extracts co-treated with Resveratrol] results in increased expression of SLC71A2 mRNA (PMID 23557933)
- Resveratrol inhibits the reaction [deoxynivalenol results in decreased expression of SLC7A11 protein] (PMID 37419272)
- Resveratrol inhibits the reaction [Glucose results in decreased expression of SLC7A11 protein] (PMID 39719253)
- [Plant Extracts co-treated with Resveratrol] results in decreased expression of SLC7A4 mRNA (PMID 23557933)
- [Coumestrol co-treated with Resveratrol] results in increased expression of SLC7A5 mRNA (PMID 19167446)
- [Lipopolysaccharides co-treated with Resveratrol] results in decreased expression of SLC7A6 mRNA (PMID 26667767)
- [Plant Extracts co-treated with Resveratrol] results in increased expression of SLC7A6OS mRNA (PMID 23557933)
- [Resveratrol results in increased expression of SLC9A1 protein] which results in increased uptake of Sodium Chloride (PMID 21191669)
- [Plant Extracts co-treated with Resveratrol] results in decreased expression of SLC9A3 mRNA (PMID 23557933)
- [Resveratrol results in increased expression of SLC9A3 protein] which results in increased uptake of Sodium Chloride (PMID 21191669)
- [Plant Extracts co-treated with Resveratrol] results in increased expression of SLC9D1 mRNA (PMID 23557933)
- [Plant Extracts co-treated with Resveratrol] results in decreased expression of SLCO1C1 mRNA (PMID 23557933)
- [Plant Extracts co-treated with Resveratrol] results in decreased expression of SLCO2B1 mRNA (PMID 23557933)
- [Plant Extracts co-treated with Resveratrol] results in decreased expression of SLCO4A1 mRNA (PMID 23557933)
- [Coumestrol co-treated with Resveratrol] results in increased expression of SLF1 mRNA (PMID 19167446)
- [Plant Extracts co-treated with Resveratrol] results in increased expression of SLF1 mRNA (PMID 23557933)
- [Plant Extracts co-treated with Resveratrol] results in increased expression of SLF2 mRNA (PMID 23557933)
- [Plant Extracts co-treated with Resveratrol] results in increased expression of SLFN12L mRNA (PMID 23557933)
- [Plant Extracts co-treated with Resveratrol] results in increased expression of SLFN5 mRNA (PMID 23557933)
- [Plant Extracts co-treated with Resveratrol] results in decreased expression of SLFNL1 mRNA (PMID 23557933)
- [Plant Extracts co-treated with Resveratrol] results in increased expression of SLIRP mRNA (PMID 23557933)
- [Plant Extracts co-treated with Resveratrol] results in decreased expression of SLITRK5 mRNA (PMID 23557933)
- [Plant Extracts co-treated with Resveratrol] results in increased expression of SLK mRNA (PMID 23557933)
- [Plant Extracts co-treated with Resveratrol] results in increased expression of SLMAP mRNA (PMID 23557933)
- Resveratrol inhibits the reaction [TGFB1 protein results in increased phosphorylation of SMAD3 protein] (PMID 27345520)
- [Plant Extracts co-treated with Resveratrol] results in increased expression of SMARCA5 mRNA (PMID 23557933)
- [Plant Extracts co-treated with Resveratrol] results in increased expression of SMARCAL1 mRNA (PMID 23557933)
- [Plant Extracts co-treated with Resveratrol] results in increased expression of SMARCE1 mRNA (PMID 23557933)
- 2-morpholin-4-yl-6-thianthren-1-yl-pyran-4-one inhibits the reaction [Resveratrol promotes the reaction [Hydrogen Peroxide results in increased phosphorylation of SMC1A protein]] (PMID 24933654)
- Acetylcysteine inhibits the reaction [Resveratrol results in increased phosphorylation of SMC1A protein] (PMID 24933654)
- [Coumestrol co-treated with Resveratrol] results in increased expression of SMC1A mRNA (PMID 19167446)
- Resveratrol promotes the reaction [Hydrogen Peroxide results in increased phosphorylation of SMC1A protein] (PMID 24933654)
- [Coumestrol co-treated with Resveratrol] results in increased expression of SMC2 mRNA (PMID 19167446)
- [Plant Extracts co-treated with Resveratrol] results in increased expression of SMC2 mRNA (PMID 23557933)
- [Coumestrol co-treated with Resveratrol] results in increased expression of SMC4 mRNA (PMID 19167446)
- [Plant Extracts co-treated with Resveratrol] results in increased expression of SMC4 mRNA (PMID 23557933)
- [Plant Extracts co-treated with Resveratrol] results in increased expression of SMC5 mRNA (PMID 23557933)
- [Plant Extracts co-treated with Resveratrol] results in increased expression of SMC6 mRNA (PMID 23557933)
- [Plant Extracts co-treated with Resveratrol] results in increased expression of SMCHD1 mRNA (PMID 23557933)
- [Plant Extracts co-treated with Resveratrol] results in decreased expression of SMCO1 mRNA (PMID 23557933)
- [Plant Extracts co-treated with Resveratrol] results in decreased expression of SMCO3 mRNA (PMID 23557933)
- [Plant Extracts co-treated with Resveratrol] results in increased expression of SMIM15 mRNA (PMID 23557933)
- [Plant Extracts co-treated with Resveratrol] results in decreased expression of SMIM24 mRNA (PMID 23557933)
- [Plant Extracts co-treated with Resveratrol] results in decreased expression of SMIM45 mRNA (PMID 23557933)
- [Plant Extracts co-treated with Resveratrol] results in increased expression of SMIM7 mRNA (PMID 23557933)
- [Plant Extracts co-treated with Resveratrol] results in increased expression of SMIM8 mRNA (PMID 23557933)
- Resveratrol affects the splicing of and results in increased expression of SMN2 mRNA alternative form (PMID 17962980)
- [Plant Extracts co-treated with Resveratrol] results in decreased expression of SMOC1 mRNA (PMID 23557933)
- [Plant Extracts co-treated with Resveratrol] results in decreased expression of SMPDL3B mRNA (PMID 23557933)
- [Plant Extracts co-treated with Resveratrol] results in decreased expression of SMTN mRNA (PMID 23557933)
- [Plant Extracts co-treated with Resveratrol] results in decreased expression of SMTNL2 mRNA (PMID 23557933)
- [Plant Extracts co-treated with Resveratrol] results in increased expression of SMURF1 mRNA (PMID 23557933)
- [Plant Extracts co-treated with Resveratrol] results in increased expression of SMYD3 mRNA (PMID 23557933)
- [Plant Extracts co-treated with Resveratrol] results in decreased expression of SMYD5 mRNA (PMID 23557933)
- Resveratrol inhibits the reaction [TGFB1 protein results in increased expression of SNAI1 mRNA] (PMID 23146760, 25884904)
- Resveratrol inhibits the reaction [TGFB1 protein results in increased expression of SNAI1 protein] (PMID 23146760, 25884904)
- [Plant Extracts co-treated with Resveratrol] results in decreased expression of SNAI2 mRNA (PMID 23557933)
- Resveratrol inhibits the reaction [Fluorouracil results in increased expression of SNAI2 protein] (PMID 26310874)
- Resveratrol inhibits the reaction [TGFB1 protein results in increased expression of SNAI2 mRNA] (PMID 23146760)
- Resveratrol inhibits the reaction [TGFB1 protein results in increased expression of SNAI2 protein] (PMID 23146760, 25884904)
- [Plant Extracts co-treated with Resveratrol] results in increased expression of SNAP23 mRNA (PMID 23557933)
- [Plant Extracts co-treated with Resveratrol] results in increased expression of SNAPC5 mRNA (PMID 23557933)
- [Plant Extracts co-treated with Resveratrol] results in increased expression of SNAPIN mRNA (PMID 23557933)
- Resveratrol binds to [SNCA protein binds to SNCA protein] (PMID 17597573)
- [Plant Extracts co-treated with Resveratrol] results in increased expression of SNHG12 mRNA (PMID 23557933)
- [Coumestrol co-treated with Resveratrol] results in decreased expression of SNHG7 mRNA (PMID 19167446)
- [Lipopolysaccharides co-treated with Resveratrol] results in increased expression of SNHG8 mRNA (PMID 26667767)
- [Lipopolysaccharides co-treated with Resveratrol] results in increased expression of SNORA20 mRNA (PMID 26667767)
- [Plant Extracts co-treated with Resveratrol] results in increased expression of SNORA28 mRNA (PMID 23557933)
- [Plant Extracts co-treated with Resveratrol] results in increased expression of SNORA29 mRNA (PMID 23557933)
- [Plant Extracts co-treated with Resveratrol] results in increased expression of SNORA38 mRNA (PMID 23557933)
- [Plant Extracts co-treated with Resveratrol] results in decreased expression of SNORA38B mRNA (PMID 23557933)
- [Lipopolysaccharides co-treated with Resveratrol] results in increased expression of SNORA54 mRNA (PMID 26667767)
- [Plant Extracts co-treated with Resveratrol] results in increased expression of SNORA5A mRNA (PMID 23557933)
- [Lipopolysaccharides co-treated with Resveratrol] results in increased expression of SNORA64 mRNA (PMID 26667767)
- [Lipopolysaccharides co-treated with Resveratrol] results in increased expression of SNORA72 mRNA (PMID 26667767)
- [Plant Extracts co-treated with Resveratrol] results in decreased expression of SNORA80A mRNA (PMID 23557933)
- [Plant Extracts co-treated with Resveratrol] results in decreased expression of SNORC mRNA (PMID 23557933)
- [Plant Extracts co-treated with Resveratrol] results in increased expression of SNORD101 mRNA (PMID 23557933)
- [Lipopolysaccharides co-treated with Resveratrol] results in increased expression of SNORD103C mRNA (PMID 26667767)
- [Lipopolysaccharides co-treated with Resveratrol] results in increased expression of SNORD14C mRNA (PMID 26667767)
- [Lipopolysaccharides co-treated with Resveratrol] results in increased expression of SNORD15A mRNA (PMID 26667767)
- [Plant Extracts co-treated with Resveratrol] results in increased expression of SNORD21 mRNA (PMID 23557933)
- [Lipopolysaccharides co-treated with Resveratrol] results in increased expression of SNORD22 mRNA (PMID 26667767)
- [Plant Extracts co-treated with Resveratrol] results in increased expression of SNORD22 mRNA (PMID 23557933)
- [Plant Extracts co-treated with Resveratrol] results in decreased expression of SNORD32B mRNA (PMID 23557933)
- [Plant Extracts co-treated with Resveratrol] results in decreased expression of SNORD34 mRNA (PMID 23557933)
- [Plant Extracts co-treated with Resveratrol] results in increased expression of SNORD38A mRNA (PMID 23557933)
- [Plant Extracts co-treated with Resveratrol] results in increased expression of SNORD38B mRNA (PMID 23557933)
- [Lipopolysaccharides co-treated with Resveratrol] results in increased expression of SNORD46 mRNA (PMID 26667767)
- [Plant Extracts co-treated with Resveratrol] results in increased expression of SNORD4A mRNA (PMID 23557933)
- [Plant Extracts co-treated with Resveratrol] results in decreased expression of SNORD50A mRNA (PMID 23557933)
- [Plant Extracts co-treated with Resveratrol] results in increased expression of SNORD50B mRNA (PMID 23557933)
- [Plant Extracts co-treated with Resveratrol] results in decreased expression of SNORD54 mRNA (PMID 23557933)
- [Plant Extracts co-treated with Resveratrol] results in increased expression of SNORD54 mRNA (PMID 23557933)
- [Lipopolysaccharides co-treated with Resveratrol] results in increased expression of SNORD56 mRNA (PMID 26667767)
- [Lipopolysaccharides co-treated with Resveratrol] results in increased expression of SNORD59A mRNA (PMID 26667767)
- [Lipopolysaccharides co-treated with Resveratrol] results in increased expression of SNORD61 mRNA (PMID 26667767)
- [Plant Extracts co-treated with Resveratrol] results in increased expression of SNORD73A mRNA (PMID 23557933)
- [Lipopolysaccharides co-treated with Resveratrol] results in increased expression of SNORD87 mRNA (PMID 26667767)
- [Coumestrol co-treated with Resveratrol] results in increased expression of SNRNP25 mRNA (PMID 19167446)
- [Plant Extracts co-treated with Resveratrol] results in increased expression of SNRNP70 mRNA (PMID 23557933)
- [Coumestrol co-treated with Resveratrol] results in increased expression of SNRPA1 mRNA (PMID 19167446)
- [Plant Extracts co-treated with Resveratrol] results in increased expression of SNRPD3 mRNA (PMID 23557933)
- [Plant Extracts co-treated with Resveratrol] results in increased expression of SNRPF mRNA (PMID 23557933)
- [Plant Extracts co-treated with Resveratrol] results in decreased expression of SNRPN mRNA (PMID 23557933)
- [Plant Extracts co-treated with Resveratrol] results in decreased expression of SNTA1 mRNA (PMID 23557933)
- [Plant Extracts co-treated with Resveratrol] results in increased expression of SNTB2 mRNA (PMID 23557933)
- [Plant Extracts co-treated with Resveratrol] results in increased expression of SNW1 mRNA (PMID 23557933)
- [Coumestrol co-treated with Resveratrol] results in increased expression of SNX10 mRNA (PMID 19167446)
- [Plant Extracts co-treated with Resveratrol] results in increased expression of SNX10 mRNA (PMID 23557933)
- [Plant Extracts co-treated with Resveratrol] results in increased expression of SNX14 mRNA (PMID 23557933)
- [Plant Extracts co-treated with Resveratrol] results in decreased expression of SNX15 mRNA (PMID 23557933)
- [Plant Extracts co-treated with Resveratrol] results in increased expression of SNX29 mRNA (PMID 23557933)
- [Plant Extracts co-treated with Resveratrol] results in increased expression of SNX30 mRNA (PMID 23557933)
- [Plant Extracts co-treated with Resveratrol] results in increased expression of SNX4 mRNA (PMID 23557933)
- [Plant Extracts co-treated with Resveratrol] results in decreased expression of SOBP mRNA (PMID 23557933)
- SOCS1 protein affects the reaction [Resveratrol results in decreased phosphorylation of STAT3 protein] (PMID 27064016)
- [Coumestrol co-treated with Resveratrol] results in decreased expression of SOCS2 mRNA (PMID 19167446)
- [Resveratrol co-treated with Plant Extracts] inhibits the reaction [[Dietary Fats co-treated with Dietary Carbohydrates] results in increased expression of SOCS3 protein] (PMID 21289251)
- [Resveratrol co-treated with Polyphenols] inhibits the reaction [[Dietary Fats co-treated with Dietary Carbohydrates] results in increased expression of SOCS3 protein] (PMID 21289251)
- SOCS3 protein results in decreased susceptibility to Resveratrol (PMID 21308719)
- [Plant Extracts co-treated with Resveratrol] results in increased expression of SOCS4 mRNA (PMID 23557933)
- Resveratrol inhibits the reaction [Hydrogen Peroxide results in decreased expression of SOD1 protein] (PMID 22902249)
- dorsomorphin inhibits the reaction [Resveratrol results in increased expression of SOD2 protein] (PMID 25065674)
- Resveratrol inhibits the reaction [Acrolein results in increased expression of SOD2 protein] (PMID 24008411)
- Resveratrol inhibits the reaction [Hydrogen Peroxide results in decreased expression of SOD2 protein] (PMID 22902249)
- Resveratrol inhibits the reaction [[Oxygen co-treated with Oxygen deficiency] results in decreased expression of SOD2 protein] (PMID 25472572)
- Resveratrol inhibits the reaction [[Oxygen deficiency co-treated with Oxygen] results in decreased expression of SOD2 protein] (PMID 24557422)
- Resveratrol inhibits the reaction [Oxygen deficiency results in increased expression of SOD2 protein] (PMID 23452621)
- Resveratrol inhibits the reaction [tert-Butylhydroperoxide results in decreased activity of and results in increased acetylation of SOD2 protein] (PMID 25522270)
- Resveratrol results in increased expression of and results in increased activity of SOD2 protein (PMID 24361291)
- SOD2 protein results in increased susceptibility to Resveratrol (PMID 21215799)
- Resveratrol inhibits the reaction [Estradiol results in decreased expression of SOD3 mRNA] (PMID 25130429)
- Resveratrol inhibits the reaction [Estradiol results in decreased expression of SOD3 protein] (PMID 25130429)
- [Plant Extracts co-treated with Resveratrol] results in decreased expression of SOHLH1 mRNA (PMID 23557933)
- [Plant Extracts co-treated with Resveratrol] results in decreased expression of SORBS3 mRNA (PMID 23557933)
- [Plant Extracts co-treated with Resveratrol] results in decreased expression of SOWAHA mRNA (PMID 23557933)
- [Plant Extracts co-treated with Resveratrol] results in decreased expression of SOX11 mRNA (PMID 23557933)
- [Plant Extracts co-treated with Resveratrol] results in decreased expression of SOX13 mRNA (PMID 23557933)
- [Plant Extracts co-treated with Resveratrol] results in decreased expression of SOX14 mRNA (PMID 23557933)
- [Plant Extracts co-treated with Resveratrol] results in decreased expression of SOX15 mRNA (PMID 23557933)
- [Plant Extracts co-treated with Resveratrol] results in decreased expression of SOX18 mRNA (PMID 23557933)
- [Coumestrol co-treated with Resveratrol] results in increased expression of SOX3 mRNA (PMID 19167446)
- [Plant Extracts co-treated with Resveratrol] results in decreased expression of SOX3 mRNA (PMID 23557933)
- [Plant Extracts co-treated with Resveratrol] results in decreased expression of SOX30 mRNA (PMID 23557933)
- [Coumestrol co-treated with Resveratrol] results in decreased expression of SOX4 mRNA (PMID 19167446)
- [Plant Extracts co-treated with Resveratrol] results in decreased expression of SOX8 mRNA (PMID 23557933)
- [Curcumin co-treated with Resveratrol] results in increased expression of SOX9 protein (PMID 19889203)
- [Plant Extracts co-treated with Resveratrol] results in decreased expression of SOX9 mRNA (PMID 23557933)
- pyrazolanthrone promotes the reaction [Resveratrol results in increased expression of SOX9] (PMID 24841706)
- Resveratrol inhibits the reaction [Niacinamide results in decreased expression of SOX9 protein] (PMID 24962570)
- SB 203580 inhibits the reaction [Resveratrol results in increased expression of SOX9] (PMID 24841706)
- [Resveratrol co-treated with Clofarabine] affects the localization of SP1 protein (PMID 23146690)
- [Resveratrol co-treated with Clofarabine] results in decreased expression of SP1 protein (PMID 23146690)
- [Resveratrol co-treated with Quercetin] results in decreased expression of SP1 mRNA (PMID 23530649)
- [Resveratrol co-treated with Quercetin] results in decreased expression of SP1 protein (PMID 23530649)
- Resveratrol inhibits the reaction [SP1 protein binds to ZBTB7A promoter] (PMID 25875864)
- Resveratrol inhibits the reaction [SP1 protein results in increased expression of ZBTB7A mRNA] (PMID 25875864)
- Resveratrol inhibits the reaction [TNF protein results in increased activity of SP1 protein] (PMID 16614140)
- [Resveratrol co-treated with Quercetin] results in decreased expression of SP3 mRNA (PMID 23530649)
- [Resveratrol co-treated with Quercetin] results in decreased expression of SP3 protein (PMID 23530649)
- [Resveratrol co-treated with Quercetin] results in decreased expression of SP4 mRNA (PMID 23530649)
- [Resveratrol co-treated with Quercetin] results in decreased expression of SP4 protein (PMID 23530649)
- [Plant Extracts co-treated with Resveratrol] results in decreased expression of SP5 mRNA (PMID 23557933)
- 2-(2-amino-3-methoxyphenyl)-4H-1-benzopyran-4-one inhibits the reaction [Resveratrol results in increased expression of SP7 mRNA] (PMID 17689939)
- Fulvestrant inhibits the reaction [Resveratrol results in increased expression of SP7 mRNA] (PMID 17689939)
- [Plant Extracts co-treated with Resveratrol] results in decreased expression of SP8 mRNA (PMID 23557933)
- [Lipopolysaccharides co-treated with Resveratrol] results in decreased expression of SPAG1 mRNA (PMID 26667767)
- [Coumestrol co-treated with Resveratrol] results in increased expression of SPAG5 mRNA (PMID 19167446)
- [Plant Extracts co-treated with Resveratrol] results in increased expression of SPAG5 mRNA (PMID 23557933)
- [Plant Extracts co-treated with Resveratrol] results in increased expression of SPAG9 mRNA (PMID 23557933)
- [Plant Extracts co-treated with Resveratrol] results in decreased expression of SPANXA2-OT1 mRNA (PMID 23557933)
- [Plant Extracts co-treated with Resveratrol] results in decreased expression of SPANXC mRNA (PMID 23557933)
- [Coumestrol co-treated with Resveratrol] results in decreased expression of SPATA20 mRNA (PMID 19167446)
- [Plant Extracts co-treated with Resveratrol] results in decreased expression of SPATA3 mRNA (PMID 23557933)
